Pathway figure: An aberrant STAT pathway is central to COVID-19
Paper: An aberrant STAT pathway is central to COVID-19. Toshifumi Matsuyama, et al. Cell Death Differ. 2020 Oct 9 :1-17. PMC7545020, F2
Automatic matches of the figure's words to Homo sapiens gene names (unchecked): TYK2, JAK1, STAT1, STAT2, IRF9

Caption: The IFN-I protein is secreted from infected cells and amplifies the IFN response by activating the ISGF3 complex (STAT1/STAT2/IRF9) to induce IFN-I-stimulated genes. The SARS-CoV-2 proteins that inhibit IFN-I signaling are indicated in black boxes, and the associated blocked pathways are indicated by dashed lines.
